Possible Homo sapiens genes, matched automatically to the figure's text: IKBKG, NLRP1, NFKB1, TNF, CHUK, TNFRSF1A, IL1R1, IKBKB, IL16

Caption: Possible signaling transduction pathways induced by TGL. Different doses of TGL could induce the overproduction of reactive oxygen species (ROS), the down-regulation of mitochondrial membrane potential (MMP), and the up-regulation of cytosolic free Ca2+ concentrations, accompanied by activation of the NF-κB pathway and overproduction of inflammatory factors (TNF-α, IL-1β). N-acetylcysteine (NAC), an ROS scavenger, could abrogate ROS production and subsequently inhibit mobilization of the NF-κB pathway and pro-inflammatory response.
Paper: Typhonium giganteum Lectin Exerts A Pro-Inflammatory Effect on RAW 264.7 via ROS and The NF-κB Signaling Pathway. Wei Wang, et al. Toxins (Basel). 2017 Sep;9(9):275. PMC5618208, Figure 8
Pathway figure: Possible signaling transduction pathways induced by TGL
